EDN1: innate immunity interactions
Curated in InnateDB. Organism: Homo sapiens.

CMA1 cleaves EDN1 (protein cleavage; CMA1 as enzyme, EDN1 as enzyme). protease assay, PMID 9257865
CMA1 hydrolyzes EDN1 (protein cleavage; CMA1 as enzyme, EDN1 as enzyme). protease assay, PMID 9257865
CTSG cleaves EDN1 (protein cleavage; CTSG as enzyme, EDN1 as enzyme). protease assay, PMID 9257865
ECE1 cleaves EDN1 (protein cleavage; EDN1 as enzyme, ECE1 as enzyme). protease assay, PMID 10620363
EDN1 physically associates with BAT3 (physical association). two hybrid, PMID 16169070
EDN1 physically associates with COPS6 (physical association). two hybrid, PMID 16169070
EDN1 physically associates with EDNRA (physical association). competition binding, neuronal cell line, PMID 10770212
EDN1 physically associates with EDNRB (physical association). saturation binding, epithelial, kidney cell line, PMID 12972292
KEL cleaves EDN1 (protein cleavage; KEL as enzyme, EDN1 as enzyme). protease assay, PMID 10438732
UBQLN4 physically associates with EDN1 (physical association). two hybrid, PMID 16713569